Pathway figure: Nutrition-related signaling pathway leading to diabetic nephropathy
Paper: Nutritional Strategies against Diabetic Nephropathy: Insights from Animal Studies and Human Trials. Jiayi Zhou, et al. Nutrients. 2024 Jun;16(12). PMC11206721, F1
Candidate Homo sapiens genes, from OCR of the figure and alias matching: SOD2, SIRT1, FOXO3, ELMO1, SIRT3, MTOR, PPARA, FAS

Caption: Nutrition-related signaling pathway leading to diabetic nephropathy. Created With BioRender.com
